Reaction catalysed:
- uridine(2634) in 25S rRNA + S-adenosyl-L-methionine = N(3)-methyluridine(2634) in 25S rRNA + S-adenosyl-L-homocysteine + H(+)
Rhea reactions: uridine(2634) in 25S rRNA + S-adenosyl-L-methionine = N(3)-methyluridine(2634) in 25S rRNA + S-adenosyl-L-homocysteine + H(+) (RHEA:43188); uridine in 25S rRNA + S-adenosyl-L-methionine = N(3)-methyluridine in 25S rRNA + S-adenosyl-L-homocysteine + H(+) (RHEA:54588)

Swiss-Prot proteins (1 in 1 organisms):
- Saccharomyces cerevisiae (strain ATCC 204508 / S288c) (Baker's yeast): BMT5 (P40493)

This is EC 2.1.1.313, 25S rRNA (uracil(2634)-N(3))-methyltransferase.
Class: Transferases (EC 2.-.-.-) > Transferring one-carbon groups (EC 2.1.-.-) > Methyltransferases (EC 2.1.1.-)
Comments:
- The enzyme, described from the yeast Saccharomyces cerevisiae, is involved in ribosome biogenesis.
